Pathway: tetrahydrofolate interconversion
Organism: Oryza sativa subsp. japonica (Rice)

Class: One-carbon metabolism

Member: Probable methylenetetrahydrofolate reductase (NADH), gene Os03g0815200, UniProt Q75HE6, EC 1.5.1.54
  (6S)-5-methyl-5,6,7,8-tetrahydrofolate + NAD(+) = (6R)-5,10-methylene-5,6,7,8-tetrahydrofolate + NADH + H(+) [RHEA:19821]
  Cofactors: FAD
  Regulation: Plant MTHFRs strongly prefer NADH over NADPH. Not inhibited by methionine or S-adenosylmethionine (By similarity).
